Organism: Pseudoalteromonas atlantica (strain T6c / ATCC BAA-1087)

Sub-pathway: (S)-dihydroorotate from bicarbonate
Step 3 of 3: Dihydroorotase, gene pyrC (Patl_0584), UniProt Q15YC5, EC 3.5.2.3
  (S)-dihydroorotate + H2O = N-carbamoyl-L-aspartate + H(+) [RHEA:24296]
  Cofactors: Zn(2+)
  Evidence for the pathway: by sequence model

Sub-pathway: orotate from (S)-dihydroorotate (quinone route)
Step 1 of 1: Dihydroorotate dehydrogenase (quinone), gene pyrD (Patl_2003), UniProt Q15UB7, EC 1.3.5.2
  (S)-dihydroorotate + a quinone = orotate + a quinol [RHEA:30187]
  Cofactors: FMN
  Location: Cell membrane; Peripheral membrane protein
  Function: Catalyzes the conversion of dihydroorotate to orotate with quinone as electron acceptor.
  Evidence for the pathway: by sequence model

Sub-pathway: UMP from orotate
Step 2 of 2: Orotidine 5'-phosphate decarboxylase, gene pyrF (Patl_2463), UniProt Q15T09, EC 4.1.1.23
  orotidine 5'-phosphate + H(+) = UMP + CO2 [RHEA:11596]
  Evidence for the pathway: by sequence model

Pathway: UMP biosynthesis via de novo pathway (pyrimidine metabolism) in Pseudoalteromonas atlantica (strain T6c / ATCC BAA-1087).
